Automatic matches of the figure's words to Homo sapiens gene names (unchecked): CCL20, FADD, BID

Caption: Immune pathogenesis of gastric mucosa damage in H. pylori infection. In the absence of H. pylori infection, there are very few T cells infiltrating into the gastric mucosa, which do not induce apoptosis in gastric epithelial cells. In contrast, in the presence of H. pylori infection, H. pylori induce inflammation and production of chemokine CCL20 to recruit CCR6 expressing activated CD4+ T cells infiltrated to the sites of inflammation in the gastric mucosa. The TRAIL expressing T cells subsequently induce apoptosis in the H. pylori-infected gastric epithelia cells. Meanwhile, immune cells constituting MALTs migrate to and infiltrate the site of H. pylori infection in the gastric mucosa, and in such circumstances, CagA may be injected into lymphocytes as well as gastric epithelial cells. When CagA is transloacted into B lymphocytes, it may induce activation of B lymphocytes to proliferate. The molecular mechanism of H. pylori-induced susceptibility to TRAIL-mediated apoptosis in gastric epithelia cells is shown in the lower inlet of the figure. In the absence of H. pylori infection, TRAIL engagement with death receptors on gastric epithelial cells induces only weak activation of caspase 8, and is not able to activate the caspase 8 downstream signals to trigger cell death. In contrast, in the presence of H. pylori infection, H. pylori enhance the assembly of TRAIL death-inducing signaling complex (DISC) after TRAIL engagement, to augment the activation of caspase 8 and to convey the death signal to mitochondria via cleavage of Bid, leading to activation of mitochondrial pathway and breaking the apoptosis resistance. CagA, cytotoxin-associated gene A; FADD, Fas-associated protein with death domain; MALT, mucosa-associated lymphoid tissue; TRAIL, tumor-necrosis factor-related apoptosis-inducing ligand.
Paper: Interplay between Helicobacter pylori and immune cells in immune pathogenesis of gastric inflammation and mucosal pathology. Hwei-Fang Tsai, et al. Cell Mol Immunol. 2010 Jul;7(4):255-259. PMC4003231, F1
Pathway figure: Immune pathogenesis of gastric mucosa damage in H
